Target: COG4
Organism: Homo sapiens
Identifier: Q9H9E3
Protein name: Conserved oligomeric Golgi complex subunit 4

Regulation collected from pathway and interaction resources:
FOXP3 (Forkhead box protein P3) regulates transcription of COG4 [HTRIdb; PMID 20554955]
Binding partners, no direction known: APC [SPIKE; PMID 20936779]; COG1 [HINT, HPRD, SPIKE; PMID 11929878, 11980916, 15047703, 33961781, 17145710]; COG2 [HINT, HPRD, IntAct, SPIKE; PMID 15047703, 33961781, 11929878, 11980916, 16189514]; COG4 [DIP, HINT, Lit-BM-17; PMID 19651599]; COG5 [HINT, HPRD, SPIKE; PMID 11929878, 11980916, 15047703, 33961781, 17145710]; COG6 [BioGRID, HINT; PMID 19651599, 33961781]; COG7 [HINT, HPRD, IntAct, SPIKE; PMID 11929878, 11980916, 15047703, 19536132, 33961781, 16189514]

Intercellular roles and location: intracellular